indoleacetaldoxime dehydratase
EC 4.8.1.3
Class: Lyases > Nitrogen-oxygen lyases > Hydro-lyases
Systematic name: (indol-3-yl)acetaldehyde-oxime hydro-lyase [(indol-3-yl)acetonitrile-forming]
Also called: indoleacetaldoxime hydro-lyase; 3-indoleacetaldoxime hydro-lyase; indole-3-acetaldoxime hydro-lyase; indole-3-acetaldehyde-oxime hydro-lyase; (indol-3-yl)acetaldehyde-oxime hydro-lyase

[Reaction]
- (indol-3-yl)acetaldehyde oxime = (indol-3-yl)acetonitrile + H2O

[Reactions in KEGG]
- Indole-3-acetaldehyde oxime <=> 3-Indoleacetonitrile + H2O (R04093)

[Substrates]
- (indol-3-yl)acetaldehyde oxime

[Products]
- (indol-3-yl)acetonitrile; H2O

[Pathways]
- Tryptophan metabolism (map00380)
- Metabolic pathways (map01100)

[Orthologs]
- indoleacetaldoxime dehydratase (CYP71A13, K11868): Arabidopsis CYP71A18, CYP71A12, CYP71A13

[History]
- EC 4.8.1.3 created 1965 as EC 4.2.1.29, transferred 2004 to EC 4.99.1.6, transferred 2021 to EC 4.8.1.3

[References]
- KUMAR SA and MAHADEVAN S. 3-INDOLEACETALDOXIME HYDRO-LYASE: A PYRIDOXAL-5'-PHOSPHATE ACTIVATED ENZYME. Arch Biochem Biophys 103:516-8 (1963) PMID:14099566
- Mahadevan S. Conversion of 3-indoleacetoxime to 3-indoleacetonitrile by plants. Arch Biochem Biophys 100:557-558 (1963)
